Curated chemical-gene interactions, Comparative Toxicogenomics Database
Organism: Oryctolagus cuniculus

Interactions in context:
- alpha-Tocopherol inhibits the reaction [ALOX15 protein results in increased abundance of the compound] (PMID 9448720)
- Ascorbic Acid inhibits the reaction [ALOX15 protein results in increased abundance of the compound] (PMID 9448720)
- quercetin 3-O-glucopyranoside inhibits the reaction [ALOX15 protein results in increased abundance of the compound] (PMID 9448720)
- quercetin 4'-O-glucopyranoside inhibits the reaction [ALOX15 protein results in increased abundance of the compound] (PMID 9448720)
- quercetin 7-O-glucopyranoside inhibits the reaction [ALOX15 protein results in increased abundance of the compound] (PMID 9448720)
- Quercetin inhibits the reaction [ALOX15 protein results in increased abundance of the compound] (PMID 9448720)

Effects on cell and tissue processes:
- [ALOX15 protein results in increased lipoprotein lipid oxidation] which results in increased abundance of the compound (PMID 9448720)

Compound: cholesteryl ester hydroperoxide (MeSH C081459)
